L-arginine biosynthesis in Streptococcus pyogenes serotype M1

Class: Amino-acid biosynthesis

Regulator: Arginine repressor, gene argR2 (SPy_2150), UniProt Q99XL6
  Location: Cytoplasm
  Function: Regulates arginine biosynthesis genes.

Sub-pathway: carbamoyl phosphate from bicarbonate
Step 1 of 1: Carbamoyl phosphate synthase small chain, gene carA (SPy_0833), UniProt P63735, EC 6.3.5.5
  hydrogencarbonate + L-glutamine + 2 ATP + H2O = carbamoyl phosphate + L-glutamate + 2 ADP + phosphate + 2 H(+) [RHEA:18633]
  L-glutamine + H2O = L-glutamate + NH4(+) [RHEA:15889]
  Function: Small subunit of the glutamine-dependent carbamoyl phosphate synthetase (CPSase). CPSase catalyzes the formation of carbamoyl phosphate from the ammonia moiety of glutamine, carbonate, and phosphate donated by ATP, constituting the first step of 2 biosynthetic pathways, one leading to arginine and/or urea and the other to pyrimidine nucleotides. The small subunit (glutamine amidotransferase) binds and cleaves glutamine to supply the large subunit with the substrate ammonia.
  Evidence for the pathway: by sequence model
Step 1 of 1: Carbamoyl phosphate synthase large chain, gene carB (SPy_0835), UniProt Q9A0C6, EC 6.3.4.16, 6.3.5.5
  hydrogencarbonate + L-glutamine + 2 ATP + H2O = carbamoyl phosphate + L-glutamate + 2 ADP + phosphate + 2 H(+) [RHEA:18633]
  hydrogencarbonate + NH4(+) + 2 ATP = carbamoyl phosphate + 2 ADP + phosphate + 2 H(+) [RHEA:18029]
  Cofactors: Mg(2+), Mn(2+)
  Function: Large subunit of the glutamine-dependent carbamoyl phosphate synthetase (CPSase). CPSase catalyzes the formation of carbamoyl phosphate from the ammonia moiety of glutamine, carbonate, and phosphate donated by ATP, constituting the first step of 2 biosynthetic pathways, one leading to arginine and/or urea and the other to pyrimidine nucleotides. The large subunit (synthetase) binds the substrates ammonia (free or transferred from glutamine from the small subunit), hydrogencarbonate and ATP and carries out an ATP-coupled ligase reaction, activating hydrogencarbonate by forming carboxy phosphate which reacts with ammonia to form carbamoyl phosphate.
  Evidence for the pathway: by sequence model
